MNXR113257: S-adenosyl-L-methionine:N-demethylansamitocin-P-3 N-methyltransferase

Reaction: S-adenosyl-L-homocysteine (MNXM1102167) + ansamitocin P3 (MNXM1363768) + H(+) (MNXM1) = S-adenosyl-L-methionine (MNXM1363767) + N-Demethylansamitocin P-3 (MNXM8917)
Mass and charge balanced.
EC numbers: 2.1.1.-

The same reaction in each source database:
- KEGG R09856 (S-adenosyl-L-methionine:N-demethylansamitocin-P-3 N-methyltransferase): S-Adenosyl-L-methionine + N-Demethylansamitocin P-3 <=> S-Adenosyl-L-homocysteine + Ansamitocin P-3
- MetaCyc RXN-22939: S-adenosyl-L-methionine + N-demethylansamitocin P-3 => S-adenosyl-L-homocysteine + ansamitocin P3 + H+
- ModelSEED rxn16697 (S-adenosyl-L-methionine:N-demethylansamitocin-P-3 N-methyltransferase; R09856): S-Adenosyl-L-methionine + N-Demethylansamitocin P-3 = S-Adenosyl-homocysteine + H+ + C15003P3
